# cis-4-(1'-Hydroxynaphth-2'-yl)-2-oxobut-3-enoate + H2O <=> 1-Hydroxy-2-naphthaldehyde + Pyruvate
KEGG reaction R05648

Equation
cis-4-(1'-Hydroxynaphth-2'-yl)-2-oxobut-3-enoate + H2O <=> 1-Hydroxy-2-naphthaldehyde + Pyruvate

Compounds
- H2O (C00001, H2O)
- Pyruvate (C00022, C3H4O3)
- cis-4-(1'-Hydroxynaphth-2'-yl)-2-oxobut-3-enoate (C11426, C14H10O4)
- 1-Hydroxy-2-naphthaldehyde (C11427, C11H8O2)

Substrate-product pairs
- cis-4-(1'-Hydroxynaphth-2'-yl)-2-oxobut-3-enoate / 1-Hydroxy-2-naphthaldehyde (RC00924)
- Pyruvate / cis-4-(1'-Hydroxynaphth-2'-yl)-2-oxobut-3-enoate (RC00936)

Pathways
- Polycyclic aromatic hydrocarbon degradation (map00624)
- Metabolic pathways (map01100)
- Microbial metabolism in diverse environments (map01120)
- Degradation of aromatic compounds (map01220)

Enzymes
- (EC 4.1.2.-)

Orthologs
- hydratase-aldolase (phdG, K11946)

Comment
- PhdG
